TREX1 mutation
KEGG variant 11277v1, Homo sapiens
Type: Loss of function
Gene: TREX1  three prime repair exonuclease 1

[Variations]
- mutations; OmimVar: 606609

[Networks]
- CGAS-STING signaling (nt06520)

[Diseases]
- Systemic lupus erythematosus (H00080)
- Aicardi-Goutieres syndrome (H00290)
- Familial chilblain lupus (FCL) (H00291)
- Retinal vasculopathy with cerebral leukodystrophy (H01000)

[References]
- Motwani M et al. DNA sensing by the cGAS-STING pathway in health and disease. Nat Rev Genet 20:657-674 (2019) doi:10.1038/s41576-019-0151-1
- Manthiram K et al. The monogenic autoinflammatory diseases define new pathways in human innate immunity and inflammation. Nat Immunol 18:832-842 (2017) doi:10.1038/ni.3777
